Organism: Nostoc sp. (strain PCC 7120 / SAG 25.82 / UTEX 2576)

Sub-pathway: GMP from XMP (L-Gln route)
Step 1 of 1: GMP synthase [glutamine-hydrolyzing], gene guaA (all2846), UniProt Q8YT80, EC 6.3.5.2
  XMP + L-glutamine + ATP + H2O = GMP + L-glutamate + AMP + diphosphate + 2 H(+) [RHEA:11680]
  Evidence for the pathway: by sequence model

Pathway: GMP biosynthesis (purine metabolism) in Nostoc sp. (strain PCC 7120 / SAG 25.82 / UTEX 2576).
